Kinetic measurements of one enzymatic reaction
Bifidobacterium bifidum: lacto-N-biosidase (EC 3.2.1.140), lnbB (B3TLD6). Source: Transglycosylation Activity of Engineered Bifidobacterium Lacto-N-Biosidase Mutants at Donor Subsites for Lacto-N-Tetraose Synthesis (PMID 33810098).
  - forward direction; rate law Michaelis-Menten; recombinant; 30 °C; concentration(p-Nitrophenyl lacto-N-bioside) 1e-05 to 0.001 M, concentration(Lactose) 0.2 M, kcat 90 ± 13 s^-1, Km(p-Nitrophenyl lacto-N-bioside) 0.00075 ± 0.0002 M, kcat/Km(p-Nitrophenyl lacto-N-bioside) 1.2e+05 M^-1 s^-1, concentration(unknown compound) 1e-08 to 1e-06 M
  - forward direction

Reaction: Lactose + p-Nitrophenyl lacto-N-bioside <-> p-Nitrophenol + Lacto-N-tetraose (SABIO-RK)